Lobstein Disease
Organism: Homo sapiens
Source: DisGeNet, disease

Members (5):
COL1A1, COL1A2, CRTAP, P3H1, SPARC